# pulmonary surfactant-associated protein D
KEGG ortholog K10068
Symbol: SFTPD, SFTP4

Pathways
* Phagosome (map04145)

Functional classification
* KEGG Orthology (KO) > Brite Hierarchies > Protein families: genetic information processing > Membrane trafficking
* KEGG Orthology (KO) > Brite Hierarchies > Protein families: signaling and cellular processes > Lectins
* Membrane trafficking > Endocytosis > Phagocytosis > Opsonins
* Lectins > C-Type lectins > Collectins

Genes in model organisms
* Homo sapiens (human): SFTPD
* Mus musculus (house mouse): Sftpd
* Rattus norvegicus (rat): Sftpd

References
* Ortega FJ et al. The lung innate immune gene surfactant protein-D is expressed in adipose tissue and linked to obesity status. Int J Obes (Lond) 37:1532-8 (2013) doi:10.1038/ijo.2013.23
